# FCER1G
Organism: Homo sapiens
Identifier: P30273
Protein name: High affinity immunoglobulin epsilon receptor subunit gamma

Regulation collected from pathway and interaction resources:
SYK (Tyrosine-protein kinase SYK) acts on FCER1G [BioGRID, HINT, HPRD, InnateDB, KEGG, Lit-BM-17, PhosphoPoint, SPIKE, Wang; PMID 8071371, 18402654, 8663460, 8810294, 9280292, 17145710]
BTK (Tyrosine-protein kinase BTK) acts on FCER1G [PhosphoPoint, SPIKE; PMID 17145710]
LYN (Tyrosine-protein kinase Lyn) activates FCER1G [HPRD, KEGG, PhosphoPoint, Reactome, Wang; PMID 11388899]
PRKACA (cAMP-dependent protein kinase catalytic subunit alpha) acts on FCER1G [PhosphoSite; PMID 27630214]
Signalling regulators without a cited paper, each activates FCER1G: FYN [KEGG, Reactome, Wang]; KLRG1 [Wang]; SLK, SYNM [KEGG]
Signalling regulators without a cited paper, each acts on FCER1G: PRKCB, PRKCD [PhosphoSite]
SPI1 (Transcription factor PU.1) induces transcription of FCER1G [ExTRI, NTNU.Curated; PMID 18629488, 21057087, 23534406, 24639354]
GATA1 (Erythroid transcription factor) induces transcription of FCER1G [ExTRI, NTNU.Curated; PMID 15967781, 16522818, 24639354]
GATA2 (Endothelial transcription factor GATA-2) induces transcription of FCER1G [ExTRI, NTNU.Curated; PMID 24639354]
Phosphorylation at Ser69 by PRKCD [PhosphoSite]; PRKACA [PhosphoSite]; PRKCB [PhosphoSite]
Binding partners, no direction known: CLEC4E [HuRI, KEGG]; CSF2RB [NetPath, SPIKE; PMID 19098920]; FCER1A [HINT, HPRD, InnateDB, Wang; PMID 15845448, 8752908]; FCGR3A [HPRD, Wang; PMID 15778339]; FCGR3B [KEGG, Wang]; GP6 [HPRD, KEGG; PMID 10825177, 9280292]; KIR2DL4 [HPRD, InnateDB; PMID 15778339, 18292514]; NCR1 [HINT, HPRD, InnateDB, KEGG, Wang; PMID 10049942, 15778339]; NCR3 [HuRI, KEGG, Wang]; PLCG2 [HPRD, InnateDB; PMID 10469124]

Intercellular roles and location: cell surface, extracellular, intracellular, plasma membrane, plasma membrane transmembrane, receptor, transmembrane
NetPath pathways: Interleukin-3 (IL-3); Thymic stromal lymphopoietin (TSLP)